Airway neutrophils are activated in intubated children with compared to children without PARDS
Differential type I interferon response and primary airway neutrophil extracellular trap release in children with acute respiratory distress syndrome. Jocelyn R. Grunwell, et al. Sci Rep. 2020;10:19049. PMC7642368, F5

Airway neutrophils are activated in intubated children with compared to children without PARDS. Surface expression of the primary granule exocytosis marker, CD63, and the lipid signaling G protein-coupled receptor, sphingosine-1-phosphate receptor 3 (S1PR3), are higher in children with versus without PARDS. The type I interferon (IFN) signaling pathway transcription factor, STAT1, is upregulated and phosphorylated, and transcript levels of ISG15 is increased in children with versus without PARDS. Neutrophil extracellular trap (NET) release is regulated by a NADPH oxidase (NOX) respiratory burst (reactive oxygen species (ROS) triggered mechanism and an intracellular calcium-dependent trigger. It is not known which trigger dominates in the airways of children with PARDS. Children with PARDS have elevated levels of NETs in their airways as detected by myeloperoxidase (MPO)-DNA complexes in our study. Elevated NET levels are associated with a higher number of ventilator-free days (VFD) over 20 days in a 28-day period (i.e. if the child survived, then they were more likely to spend ≥ 7 days endotracheally intubated and mechanically ventilated). Created with BioRender.com using the web version, which may be accessed at https://biorender.com/, with a paid individual subscription granting permission to publish in journals.

Candidate Homo sapiens genes, from OCR of the figure and alias matching: S1PR3, CD63, MPO
